Curated chemical-gene interactions, Comparative Toxicogenomics Database
Organism: Danio rerio

The compound results in decreased activity of protein:
- gstp1.2, gstr (PMID 31706034)
- cat (PMID 38670349)

The compound results in increased methylation of promoter:
- cyp19a1b, vtg1 (PMID 26712470)

Interactions in context:
- the compound binds to and results in increased activity of ESR2A protein (PMID 33049310)
- the compound binds to and results in decreased activity of ESR2B protein (PMID 33049310)
- the compound binds to and results in increased activity of THRAA protein (PMID 33049310)
- the compound binds to and results in increased activity of THRB protein (PMID 33049310)

Effects on cell and tissue processes:
- the compound affects feeding behavior (PMID 38670349)
- the compound results in increased lipid oxidation, in Ovary (PMID 38670349)
- [the compound results in increased lipid oxidation] which results in increased abundance of Malondialdehyde, in Ovary (PMID 38670349)
- the compound results in decreased notochord morphogenesis, in Notochord (PMID 24136191)
- the compound results in decreased oocyte maturation, in Ovary (PMID 38670349)
- the compound results in increased positive regulation of cell growth, in Adipocytes, White (PMID 26812627)
- [2,4,6-trimethyl-N-((3'-(methylsulfonyl)-4-biphenylyl)methyl)-N-((5-(trifluoromethyl)-2-furanyl)methyl)benzenesulfonamide co-treated with LG 100754 co-treated with T 0070907] inhibits the reaction [the compound results in increased positive regulation of sequestering of triglyceride], in Adipose Tissue, White (PMID 26812627)
- 2,4,6-trimethyl-N-((3'-(methylsulfonyl)-4-biphenylyl)methyl)-N-((5-(trifluoromethyl)-2-furanyl)methyl)benzenesulfonamide inhibits the reaction [the compound results in increased positive regulation of sequestering of triglyceride], in Adipose Tissue, White (PMID 26812627)
- the compound results in increased positive regulation of sequestering of triglyceride, in Adipose Tissue, White (PMID 26812627)
- UVI 3003 inhibits the reaction [the compound results in increased positive regulation of sequestering of triglyceride], in Adipose Tissue, White (PMID 26812627)
- the compound results in decreased superoxide dismutase activity, in Ovary (PMID 38670349)

Compound: tributyltin (MeSH C011559)
